MNXR181762: aldehyde dehydrogenase [NAD(P)+]

Reaction: NADH + 2 H(+) + (2E,6E)-farnesoate = NAD(+) + (11R)-dihydroartemisinic aldehyde + H2O
Mass and charge balanced.
Compounds:
- NADH (MNXM10; chebi:57945), C21H27N7O14P2, charge -2, SMILES NC(=O)C1=CN([C@@H]2O[C@H](COP(=O)([O-])OP(=O)([O-])OC[C@H]3O[C@@H](N4C=NC5=C4N=CN=C5N)[C@H](O)[C@@H]3O)[C@@H](O)[C@H]2O)C=CC1
- H(+) (MNXM1; mnx:PROTON), H, charge 1, SMILES [H+]
- (2E,6E)-farnesoate (MNXM735429; chebi:83276), C15H23O2, charge -1, SMILES CC(C)=CCC/C(C)=C/CC/C(C)=C/C(=O)[O-]
- NAD(+) (MNXM8; chebi:57540), C21H26N7O14P2, charge -1, SMILES NC(=O)C1=CC=C[N+]([C@@H]2O[C@H](COP(=O)([O-])OP(=O)([O-])OC[C@H]3O[C@@H](N4C=NC5=C4N=CN=C5N)[C@H](O)[C@@H]3O)[C@@H](O)[C@H]2O)=C1
- (11R)-dihydroartemisinic aldehyde (MNXM9378; chebi:64691), C15H24O, charge 0, SMILES CC1=C[C@H]2[C@@H](CC1)[C@H](C)CC[C@H]2[C@@H](C)C=O
- H2O (WATER; mnx:WATER), H2O, charge 0, SMILES [H]O[H]
EC numbers: 1.2.1.5 (aldehyde dehydrogenase [NAD(P)(+)])

The same reaction in each source database:
- ModelSEED rxn36445 (aldehyde dehydrogenase [NAD(P)+]; ALDEHYDE-DEHYDROGENASE-NADORNOP+-RXN.c.metaexp.CPD-12585_CPD-7558_NAD_NADH; ALDH; aldehyde:NAD(P)+ oxidoreductase): H2O + NAD + (11R)-dihydroartemisinic aldehyde = NADH + 2 H+ + Farnesoic acid
